Organism: Homo sapiens

Regulation collected from pathway and interaction resources:
- ATM (Serine-protein kinase ATM) activates [this gene product] [HPRD, PhosphoSite, SIGNOR, SPIKE, Sparser, iPTMnet, phosphoELM; PMID 25329891, 15342490, 18077418]
- ATR (Serine/threonine-protein kinase ATR) acts on [this gene product] [SPIKE, Sparser; PMID 31209037, 15342490, 18077418]
- TP53BP1 (TP53-binding protein 1) activates [this gene product] [BioGRID, SIGNOR, SPIKE; PMID 29203878, 23333305, 15342490]
- CHEK1 (Serine/threonine-protein kinase Chk1) acts on [this gene product] [HPRD, PhosphoSite, Sparser, iPTMnet, phosphoELM; PMID 31209037, 32900880]
- UHRF1 (E3 ubiquitin-protein ligase UHRF1) inhibits [this gene product] [SIGNOR; PMID 26727879]
- Signalling regulators without a cited paper, each acts on [this gene product]: AURKB [HPRD, PhosphoSite, iPTMnet, phosphoELM]
- Phosphorylation at Ser1851 by ATM [HPRD, PhosphoSite, phosphoELM]
- Phosphorylation at Ser2205 by CHEK1 [HPRD, PhosphoSite, Sparser, phosphoELM; PMID 31209037]; AURKB [HPRD, PhosphoSite, phosphoELM]
- Binding partners, no direction known: BLM [HINT, IntAct; PMID 20711169, 23509288, 35271311]; BRD7 [HPRD, SPIKE; PMID 15383276]; GRB2 [SPIKE; PMID 20936779]; PPP1CA [HINT, IntAct, Lit-BM-17; PMID 22321011, 28330616, 29764992, 33961781, 26186194, 27173435]; PPP1CC [HINT, Lit-BM-17; PMID 21382349, 23080069, 24366813, 28330616, 33961781, 26186194, 26496610]; RARA [SPIKE; PMID 17455211]; RPA2 [HINT, Lit-BM-17, SPIKE; PMID 20711169, 16169070, 17145710]; SETDB1 [HPRD, SPIKE; PMID 15383276]

Intercellular roles and location: intracellular, transmembrane

Target: RIF1
Identifier: Q5UIP0
Protein name: Telomere-associated protein RIF1